Hexose metabolism in Levilactobacillus brevis (strain ATCC 367 / BCRC 12310 / CIP 105137 / JCM 1170 / LMG 11437 / NCIMB 947 / NCTC 947) (Lactobacillus brevis)

Class: Carbohydrate metabolism

Member: Maltose epimerase, gene LVIS_1908, UniProt Q03PA4, EC 5.1.3.21
  alpha-maltose = beta-maltose [RHEA:21228]
  Function: Catalyzes the interconversion of alpha and beta anomers of maltose.
